Enzyme: 4alpha-methylsterol monooxygenase
EC 1.14.18.9
Class: Oxidoreductases > Acting on paired donors, with incorporation or reduction of molecular oxygen > With another compound as one donor, and incorporation of one atom of oxygen into the other donor
Systematic name: 4,4-dimethyl-5alpha-cholest-7-en-3beta-ol,ferrocytochrome-b5:oxygen oxidoreductase (C4alpha-methyl-hydroxylating)
Also called: methylsterol hydroxylase (ambiguous); 4-methylsterol oxidase (ambiguous); 4,4-dimethyl-5alpha-cholest-7-en-3beta-ol,hydrogen-donor:oxygen oxidoreductase (hydroxylating) (ambiguous); methylsterol monooxygenase (ambiguous); ERG25 (gene name); MSMO1 (gene name); 4,4-dimethyl-5alpha-cholest-7-en-3beta-ol,ferrocytochrome-b5:oxygen oxidoreductase (hydroxylating) (ambiguous)

## Reaction
  4,4-dimethyl-5alpha-cholest-7-en-3beta-ol + 6 ferrocytochrome b5 + 3 O2 + 6 H+ = 3beta-hydroxy-4beta-methyl-5alpha-cholest-7-ene-4alpha-carboxylate + 6 ferricytochrome b5 + 4 H2O (overall reaction)
  (1a) 4,4-dimethyl-5alpha-cholest-7-en-3beta-ol + 2 ferrocytochrome b5 + O2 + 2 H+ = 4alpha-hydroxymethyl-4beta-methyl-5alpha-cholest-7-en-3beta-ol + 2 ferricytochrome b5 + H2O
  (1b) 4alpha-hydroxymethyl-4beta-methyl-5alpha-cholest-7-en-3beta-ol + 2 ferrocytochrome b5 + O2 + 2 H+ = 3beta-hydroxy-4beta-methyl-5alpha-cholest-7-ene-4alpha-carbaldehyde + 2 ferricytochrome b5 + 2 H2O
  (1c) 3beta-hydroxy-4beta-methyl-5alpha-cholest-7-ene-4alpha-carbaldehyde + 2 ferrocytochrome b5 + O2 + 2 H+ = 3beta-hydroxy-4beta-methyl-5alpha-cholest-7-ene-4alpha-carboxylate + 2 ferricytochrome b5 + H2O

## Reactions in KEGG
  Lathosterol + CO2 + 4 H2O + 3 NADP+ <=> Methostenol + 3 Oxygen + 3 NADPH + 3 H+ (R04328)
  14-Demethyllanosterol + 6 Ferrocytochrome b5 + 3 Oxygen + 6 H+ <=> 4alpha-Methylzymosterol-4-carboxylate + 6 Ferricytochrome b5 + 4 H2O (R07509)
  4alpha-Methylzymosterol + 6 Ferrocytochrome b5 + 3 Oxygen + 6 H+ <=> 4alpha-Carboxy-5alpha-cholesta-8,24-dien-3beta-ol + 6 Ferricytochrome b5 + 4 H2O (R12403)
  4,4-Dimethyl-5alpha-cholest-7-en-3beta-ol + 6 Ferrocytochrome b5 + 3 Oxygen + 6 H+ <=> 3beta-Hydroxy-4beta-methyl-5alpha-cholest-7-ene-4alpha-carboxylate + 6 Ferricytochrome b5 + 4 H2O (R10057)
  4,4-Dimethyl-5alpha-cholest-7-en-3beta-ol + 2 Ferrocytochrome b5 + Oxygen + 2 H+ <=> 4alpha-Hydroxymethyl-4beta-methyl-5alpha-cholest-7-en-3beta-ol + 2 Ferricytochrome b5 + H2O (R04501)
  4alpha-Hydroxymethyl-4beta-methyl-5alpha-cholest-7-en-3beta-ol + 2 Ferrocytochrome b5 + Oxygen + 2 H+ <=> 3beta-Hydroxy-4beta-methyl-5alpha-cholest-7-ene-4alpha-carbaldehyde + 2 Ferricytochrome b5 + 2 H2O (R05733)
  3beta-Hydroxy-4beta-methyl-5alpha-cholest-7-ene-4alpha-carbaldehyde + 2 Ferrocytochrome b5 + Oxygen + 2 H+ <=> 3beta-Hydroxy-4beta-methyl-5alpha-cholest-7-ene-4alpha-carboxylate + 2 Ferricytochrome b5 + H2O (R05734)

## Substrates
  4,4-dimethyl-5alpha-cholest-7-en-3beta-ol; ferrocytochrome b5; O2; H+; 4alpha-hydroxymethyl-4beta-methyl-5alpha-cholest-7-en-3beta-ol; 3beta-hydroxy-4beta-methyl-5alpha-cholest-7-ene-4alpha-carbaldehyde

## Products
  3beta-hydroxy-4beta-methyl-5alpha-cholest-7-ene-4alpha-carboxylate; ferricytochrome b5; H2O; 4alpha-hydroxymethyl-4beta-methyl-5alpha-cholest-7-en-3beta-ol; 3beta-hydroxy-4beta-methyl-5alpha-cholest-7-ene-4alpha-carbaldehyde

## Pathways
  Steroid biosynthesis (map00100)
  Metabolic pathways (map01100)
  Biosynthesis of secondary metabolites (map01110)

## Comment
  This enzyme is found in fungi and animals and catalyses a step in the biosynthesis of important sterol molecules such as ergosterol and cholesterol, respectively. The enzyme acts on the 4alpha-methyl group. Subsequent decarboxylation by EC 1.1.1.170, 3beta-hydroxysteroid-4alpha-carboxylate 3-dehydrogenase (decarboxylating), occurs concomitantly with epimerization of the remaining 4beta-methyl into the 4alpha position, thus making it a suitable substrate for a second round of catalysis. cf. EC 1.14.13.246, 4beta-methylsterol monooxygenase; EC 1.14.18.10, plant 4,4-dimethylsterol C-4alpha-methyl-monooxygenase; and EC 1.14.18.11, plant 4alpha-monomethylsterol monooxygenase.

## Orthologs
  methylsterol monooxygenase (MESO1, ERG25, K07750): human FAXDC2, MSMO1; budding yeast ERG25

## History
  EC 1.14.18.9 created 1972 as EC 1.14.99.16, transferred 2002 to EC 1.14.13.72, transferred 2017 to EC 1.14.18.9, modified 2019

## References
  Miller WL et al. Investigation of the component reactions of oxidative sterol demethylation. Study of the aerobic and anaerobic processes. Biochemistry 6:2673-8 (1967) PMID:4383278
  Gaylor JL and Mason HS. Investigation of the component reactions of oxidative sterol demethylation. Evidence against participation of cytochrome P-450. J Biol Chem 243:4966-72 (1968) PMID:4234469
  Sharpless KB et al. Biological demethylation of 4,4-dimethyl sterols, Evidence for enzymic epimerization of the 4beta-methyl group prior to its oxidative removal. J Am Chem Soc 91:3394-6 (1969) PMID:5791927
  Brady DR et al. Mixed function oxidases in sterol metabolism. Source of reducing equivalents. J Biol Chem 255:10624-9 (1980) PMID:7430141
  Fukushima H et al. Total enzymic synthesis of cholesterol from lanosterol. Cytochrome b5-dependence of 4-methyl sterol oxidase. J Biol Chem 256:4822-6 (1981) PMID:7228857
  Kawata S et al. Affinity chromatography of microsomal enzymes on immobilized detergent-solubilized cytochrome b5. J Biol Chem 261:3790-9 (1986) PMID:3949790
